A drug group

## Class
Neuropsychiatric agent
DG02030  Anesthetics
DG02027  General anesthetics

Name of this drug group: Opioid anesthetics
KEGG drug group DG02026

## Members
Fentanyl
D00320  Fentanyl (JAN/USP/INN)  <JP/US>
D01399  Fentanyl citrate (JP19/USP)  <JP/US>
D10811  Fentanyl hydrochloride (JAN)
Alfentanil
D07122  Alfentanil (INN)
D00835  Alfentanil hydrochloride (USP)
Sufentanil
D05938  Sufentanil (USAN/INN)
D00845  Sufentanil citrate (USP)  <US>
D02611  Phenoperidine (INN)
Anileridine
D02941  Anileridine (USP/INN)
D02942  Anileridine hydrochloride (USP)
Remifentanil
D08473  Remifentanil (INN)
D01177  Remifentanil hydrochloride (JAN/USAN)  <JP/US>
D03852  Droperidol and fentanyl citrate
